MNXR121992: reaction in the MetaNetX namespace

Reaction: tetrahydrogeranylgeranyl chlorophyll a (MNXM13008) + H(+) (MNXM1) + NADPH (MNXM738702) = NADP(+) (MNXM5) + chlorophyll a (MNXM736584)
Mass and charge balanced.
Compounds:
- tetrahydrogeranylgeranyl chlorophyll a (MNXM13008; metacycM:CPD-7006), C55H69MgN4O5, charge -1, SMILES C=CC1=C2C=C3C(C)=C(CC)C4=[N+]3[Mg-2]35N2C(=C1C)C=C1[C@@H](C)[C@H](CCC(=O)OC/C=C(\C)CCC[C@H](C)CCC[C@H](C)CCC=C(C)C)C(=[N+]13)C1=C2C(=C(C)C(=C4)N25)C(=O)[C-]1C(=O)OC
- H(+) (MNXM1; mnx:PROTON), H, charge 1, SMILES [H+]
- NADPH (MNXM738702; chebi:57783), C21H26N7O17P3, charge -4, SMILES NC(=O)C1=CN([C@@H]2O[C@H](COP(=O)([O-])OP(=O)([O-])OC[C@H]3O[C@@H](N4C=NC5=C4N=CN=C5N)[C@H](OP(=O)([O-])[O-])[C@@H]3O)[C@@H](O)[C@H]2O)C=CC1
- NADP(+) (MNXM5; chebi:58349), C21H25N7O17P3, charge -3, SMILES NC(=O)C1=CC=C[N+]([C@@H]2O[C@H](COP(=O)([O-])OP(=O)([O-])OC[C@H]3O[C@@H](N4C=NC5=C4N=CN=C5N)[C@H](OP(=O)([O-])[O-])[C@@H]3O)[C@@H](O)[C@H]2O)=C1
- chlorophyll a (MNXM736584; metacycM:CHLOROPHYLL-A), C55H71MgN4O5, charge -1, SMILES C=CC1=C2C=C3C(C)=C(CC)C4=N3~[Mg]35N2C(=C1C)C=C1[C@@H](C)[C@H](CCC(=O)OC/C=C(\C)CCC[C@H](C)CCC[C@H](C)CCCC(C)C)C(=N1~3)C1=C2C(=C(C)C(=C4)N25)C(=O)[C-]1C(=O)OC

The same reaction in each source database:
- MetaCyc RXN-7666: chlorophyll a + NADP+ <= tetrahydrogeranylgeranyl chlorophyll a + NADPH + H+
